Asparagine Metabolism (SMP0002206, PW002274)

Organism: Saccharomyces cerevisiae
Category: Metabolite Pathway / Metabolic

Summary
In both eukaryotes and prokaryotes, L-asparagine is biosynthesized from L-aspartate by amidation using L-glutamine as an amino group donor which both of reactions are driven by ATP. In the first reaction, asparagine synthetase [glutamine-hydrolyzing] 1 catalyzes L-aspartic acid to form L-Asparagine. In the second reactions, asparagine synthetase [glutamine-hydrolyzing] 1 and 2 both catalyze L-aspartic acid to form L-Asparagine. Asparagine gets metabolized back into L-aspartic acid by reacting with water through a L-asparaginase 1 resulting in the release of ammonium and L-aspartic acid. The only known role of L-asparagine is incorporation into proteins.

Reactions and transport
1. L-Glutamic acid + Oxalacetic acid => L-Aspartic acid + Oxoglutaric acid; catalyst: aspartate transaminase (AAT1); in Mitochondrion
2. L-Aspartic acid + Adenosine triphosphate + L-Glutamine + Water => Adenosine monophosphate + L-Asparagine + Hydrogen Ion + Pyrophosphate + L-Glutamic acid; catalyst: asparagine synthetase B (ASN1); EC 6.3.5.4; in Cytosol
3. Water + L-Asparagine => Ammonium + L-Aspartic acid; catalyst: asparaginase (ASP1); EC 3.4.19.5
4. L-Aspartic acid + Adenosine triphosphate + Ammonium => Adenosine monophosphate + L-Asparagine + Hydrogen Ion + Pyrophosphate; catalyst: asparagine synthetase A (ASN2), asparagine synthetase B (ASN1); EC 6.3.5.4; in Cytosol

Linked pathways
TCA Cycle (SMP0002304) via Oxalacetic acid

Proteins
Asparagine synthetase [glutamine-hydrolyzing] 2 (ASN2, P49090); Asparagine synthetase [glutamine-hydrolyzing] 1 (ASN1, P49089); L-asparaginase 1 (ASP1, P38986); Aspartate aminotransferase, mitochondrial (AAT1, Q01802)

Metabolites
Adenosine monophosphate; Adenosine triphosphate; Ammonium; Hydrogen Ion; L-Asparagine; L-Aspartic acid; L-Glutamic acid; L-Glutamine; Oxalacetic acid; Oxoglutaric acid; Pyrophosphate; Water

References
PMID 10640599, PMID 8951815, PMID 9169875, PMID 24374639, PMID 1482685, PMID 8109175, PMID 8196765, PMID 9046098, PMID 9169869, PMID 8026756, PMID 9169867